Transcription factor: apt (apontic)
Species: Drosophila melanogaster
Database: DroID transcription factor to gene interactions

Targets from REDfly-18-JAN-11 (1):
- rpr (reaper)
